Caption: Potential mechanisms of steroid hormones action on the uNK cells. Through classical steroid receptors (e.g. GR, ERRβ), non-classical pathways or intermediary cells in the surrounding, progesterone and estrogen probably affect gene transcription, secondary messenger and membrane potential to regulate the activities of uNK cells. Among them, non-classical pathways referring to ion channels (e.g. SLC) and membrane-bound receptors are mainly contributed to rapid actions of the hormones. For progesterone, PGMRC1 and mPR are two potential candidates of membrane-bound receptors on the uNK cells and function as G protein-coupled receptors to activate or inhibit downstream G protein. For estrogen, its membrane-bound receptors may be coupled to mGluR2 and initiate intracellular signaling pathway of mGluR2 to regulate uNK cells activities. Otherwise, both progesterone and estrogen are likely to reduce IL-18 level in endometrial stromal cell (SC) and dendritical cells (DC) to inhibit cytotoxicity of uNK cells and improve pregnant outcomes
Paper: The regulation of ovary and conceptus on the uterine natural killer cells during early pregnancy. Han Gong, et al. Reprod Biol Endocrinol. 2017;15:73. PMC5585937, F1
Pathway figure: Mechanisms of steroid hormones action on the uNK cells
